Automatic matches of the figure's words to Homo sapiens gene names (unchecked): ACE2, ACLY, PDK1, LDHA, GLA

Caption: The Warburg effect likely supports replication of SARS CoV2 in airway cells.Enhanced aerobic glycolysis sustains the replication of many viruses in a similar way to the Warburg effect. Glycolysis sustains the production of molecules required for nucleotide synthesis, such as R5P, glycine and methyl groups (not represented). This metabolism is stimulated in particular by the PI3K/AKT signaling pathway which promotes PDK1 activity. PDK1 inhibits PDH, thus blocking the entry of pyruvate into mitochondria. A part of the glucose is transformed into pyruvate, which is further transformed by LDH into lactate. This molecule is expulsed outside the cell in the microenvironment by monocarboxylate transporter 4 (MCT4) where it participates to immune response inhibition. AKT also stimulates ACLY reaction sustaining production of acetyl-CoA molecules for histone acetylation (required for transcription) and de novo FAS (required for membrane replication). ACLY also produces OAA which sustains aspartate formation required for nucleotide synthesis (not figured). Glutamine metabolism participates in supporting nucleotide synthesis and ATP production. Glutamine can also support citrate synthesis by sustaining glutamate production, and TCA cycle functioning. Of note, AKG carboxylation followed by IDH1 reverse reaction can also sustain citrate synthesis (not figured).ACE2: viral receptor angiotensin converting enzyme 2; ACLY: ATP citrate lyase, AKT or Protein Kinase B, AKG: α-ketoglutarate, Glu: glutamate, Gln: glutamine, GLUT1: membrane glucose transporter 1, IDH1: isocitrate dehydrogenase 1, LDH: lactate dehydrogenase, MCT4: monocarboxylate transporter 4, OAA: oxaloacetate, OXPHOS: oxidative phosphorylation, P: pyruvate, PDH: pyruvate dehydrogenase, PDK1: pyruvate dehydrogenase kinase1, PI3K/AKT: phosphatidylinositol 3-kinase/protein kinase B; PFK1: phosphofructokinase1, PPP: pentose phosphate pathway, R5P: ribose 5-phosphate, TCA: tricarboxylic acid cycle.
Paper: The key role of Warburg effect in SARS-CoV-2 replication and associated inflammatory response. Philippe Icard, et al. Biochimie. 2020 Nov 12 ;180:169-177. PMC7659517, F1
Pathway figure: Warburg effect likely supports replication of SARS CoV2 in airway cells.Enhanced aerobic glycolysis sustains the replication of many viruses in a similar way to the Warburg effect
